Pathway: dUMP biosynthesis
Organism: Methanosarcina barkeri (strain Fusaro / DSM 804)

Class: Pyrimidine metabolism

Sub-pathway: dUMP from dCTP (dUTP route)
Step 2 of 2: Probable deoxyuridine 5'-triphosphate nucleotidohydrolase, gene dut (Mbar_A0752), UniProt Q46EG2, EC 3.6.1.23
  dUTP + H2O = dUMP + diphosphate + H(+) [RHEA:10248]
  Evidence for the pathway: by sequence model
